MAPK1 (Homo sapiens): relations recorded in Comparative Toxicogenomics Database (part 2 of 2)
Gene-to-gene relations here were derived automatically, often by joining two papers through a shared chemical. They need not mean that one gene acts on the other.

MAPK1 is affected by cadmium atom [PMID 9535875, 10874022, 14499349, 15212812, 15254339, 16445087 and 41 more]; cadmium dichloride [PMID 9417049, 9650640, 9822662, 10637132, 10753958, 10874044 and 51 more]; cadmium selenide [PMID 22342292]; cadmium sulfate [PMID 22094458, 22142850]; caesium-137 [PMID 32941855]; caffeic acid [PMID 27720869]; caffeine [PMID 21081844, 35688186]; calcidiol [PMID 34255241]; calcitriol [PMID 12761878, 15879110, 19748465, 20371703, 21803404]; calcium silicate [PMID 21762757]; calycosin [PMID 20686605]; camptothecin [PMID 24095863]; canertinib [PMID 18927496]; cannabidiol [PMID 26504004, 27932991, 28025562, 28601556, 30096889, 32060308 and 4 more]; cantharidic acid [PMID 29159945, 29345422, 31916385]; cantharidin [PMID 27113412]; capillarisin [PMID 24333736]; capsaicin [PMID 12196597, 12478662, 15385614, 16788306, 17828457, 19059400 and 11 more]; capsazepine [PMID 19059400]; carbachol [PMID 9121362, 19002953, 19017493, 19200344]; carbamazepine [PMID 25979313, 28728110]; carfilzomib [PMID 30818834]; carteolol [PMID 37120125]; carvedilol [PMID 15306222, 17925438, 18787115]; celecoxib [PMID 12464646, 15499625, 16463383, 19682443].
MAPK1 is affected by ceric oxide [PMID 23416263]; ceritinib [PMID 35803438]; cetrorelix [PMID 21062912]; chelator [PMID 30911355]; chelerythrine [PMID 15831558]; chitosan [PMID 36706893]; chlornitrofen; chlorogenic acid [PMID 29136249]; chloropicrin [PMID 24548678, 31884112]; chloropropylate [PMID 15064155]; chloroquine [PMID 18055026, 31310755, 32060308]; chlorothalonil [PMID 28426875]; chlorpromazine [PMID 11014349]; chlorpyrifos [PMID 16790487, 22714038, 23994500, 24793810, 26514924, 28112198 and 3 more]; chlozolinate [PMID 18324785]; chromium trioxide [PMID 9728050]; chromium(6+) [PMID 17045426, 19403854, 19654923, 19895865, 23748240, 25448439 and 1 more]; chrysene [PMID 12799773, 18324785]; chrysin [PMID 25770930]; chrysophanol [PMID 30300626]; ciclopirox; ciglitazone [PMID 19140230]; cinnamaldehyde [PMID 15964311]; ciprofloxacin [PMID 26947806]; cisplatin [PMID 12663670, 15843040, 16013042, 16154539, 16386719, 18819900 and 22 more].
MAPK1 is affected by clothianidin [PMID 31626844]; cobalt dichloride [PMID 14536030, 16507596, 17640750, 19101624, 20452389, 22134701 and 3 more]; cobimetinib [PMID 22084396]; cocaine [PMID 20956312]; colforsin daropate hydrochloride [PMID 11675405, 12533312, 14975937, 17219378]; copper(II) oxide [PMID 25336953]; copper(II) sulfate [PMID 9728050, 10564177, 19549813, 33744278]; cordycepin [PMID 34858524]; corticosterone [PMID 18324785, 21543282]; cortisol [PMID 15084347]; cosmetic [PMID 18324785]; coumestrol [PMID 16118406]; crizotinib [PMID 21266357, 21502504, 22034911, 22553343, 22729845, 23104988]; crocidolite asbestos [PMID 11306433, 12495932, 12598305, 14627993, 14737115, 16908449 and 8 more]; crocin-1 [PMID 32886819]; cudraflavone B [PMID 23881456]; curcumin [PMID 17535857, 17965732, 18214481, 18316600, 18332871, 18357586 and 14 more]; cyanocob(III)alamin [PMID 14566972]; cyanophos; cycloheximide [PMID 15087236]; cyclopentanes [PMID 18324785]; cyclosporin A [PMID 22147139, 22155090, 25299210, 25772258, 32866465]; cyfluthrin [PMID 16790487, 20410157]; cyhalothrin [PMID 20410157]; cypermethrin [PMID 17980950, 18324785, 20410157, 22172556, 22664485, 23871939].
MAPK1 is affected by cyprodinil [PMID 23228475, 28728110, 28803809]; cyproterone acetate [PMID 10053169, 15084347, 15110108, 15964245, 18324785, 21543282]; cytochalasin B [PMID 18776917]; cytochalasin D [PMID 28086195]; dabrafenib [PMID 27458080, 31962201]; dactolisib [PMID 22415236]; daidzein [PMID 11403899, 16118406, 16840783, 17252558, 17266178, 18937077 and 5 more]; danazol [PMID 21543282]; dapsone [PMID 21436242]; daunorubicin [PMID 25257666, 34963561]; decabromodiphenyl ether [PMID 31675489, 33675858]; deferiprone [PMID 33285147]; deguelin [PMID 19139008, 25322282]; delphinidin [PMID 18618485, 29451351, 33955636]; delta-hexachlorocyclohexane [PMID 15064155, 26022396]; deltamethrin [PMID 20410157, 22634059]; demethoxycurcumin [PMID 35752269]; deoxycholic acid [PMID 14747693]; deoxynivalenol [PMID 12377986, 12604842, 14644621, 14690764, 15570035, 15772366 and 15 more]; desferrioxamine B [PMID 16527254, 20368581, 31066958]; desipramine [PMID 18986328]; dexamethasone [PMID 11751517, 15084347, 16239108, 17077316, 18097517, 18324785 and 2 more]; diallyl disulfide [PMID 21695758]; diallyl trisulfide [PMID 21695758, 25205294, 25927362]; diarylheptanoid [PMID 19654927].
MAPK1 is affected by diazinon [PMID 20338157, 28728110]; dibenz[a,h]anthracene [PMID 10771140, 28377212, 28803809]; dibenziodolium [PMID 15978937, 16571865, 16632126, 19371610, 19429262, 19804834 and 8 more]; dibutyl phthalate [PMID 19643168, 26133781, 26867867, 28571686, 36089060]; dichlorvos [PMID 17219378]; diclofenac [PMID 24104198, 26609140, 29777833]; dicofol [PMID 15064155, 18324785]; dicoumarol [PMID 17669387]; dieckol [PMID 33164846]; dieldrin [PMID 15888667, 18324785, 26022396]; diepoxybutane [PMID 29405768]; diethyl phthalate [PMID 28571686]; diethylstilbestrol [PMID 15316697, 18324785, 19161236, 26867867]; digitoxin [PMID 19446813]; dihydrocapsaicin [PMID 19139269]; dihydromyricetin [PMID 27539140, 36807944]; dihydroxyacetone [PMID 32506039]; diisobutyl phthalate [PMID 28571686]; dimethoate [PMID 23994500]; dimethyl sulfoxide [PMID 28377212]; dimethylarsinic acid [PMID 23192986]; diminazene diaceturate [PMID 26862037]; dinitrogen [PMID 30711708]; dioscin [PMID 25111127]; dioxygen [PMID 19578757, 23728938, 25297617, 26906511, 28478070, 29630948 and 3 more].
MAPK1 is affected by dipentyl phthalate [PMID 28571686]; disodium cromoglycate [PMID 35961540]; disodium selenite [PMID 15845651, 17346688, 21215776, 34520753]; disulfiram [PMID 23033007]; diuron [PMID 18324785]; divanadium pentaoxide [PMID 12676768]; dizocilpine maleate [PMID 28987794]; dobutamine [PMID 18787115]; docosahexaenoic acid [PMID 24986865, 26163453]; dopamine [PMID 18977218]; dorsomorphin [PMID 31900833]; doxorubicin [PMID 12884365, 14610070, 15557793, 15843167, 16001973, 16109756 and 23 more]; eckol [PMID 21514314]; ellipticine [PMID 21843585]; emetine [PMID 26332055]; emodin [PMID 19161236, 26972667, 27032576]; endocrine disruptor [PMID 25198161]; endosulfan [PMID 9860891, 14975756, 15064155, 15531431, 15888667, 17174995 and 8 more]; endrin [PMID 26022396, 26139245]; enilconazole [PMID 18324785]; enzacamene [PMID 12765243, 30597193]; enzalutamide [PMID 27994731, 28757136]; enzyme inhibitor [PMID 25825487]; eplerenone [PMID 17596522]; epoxiconazole [PMID 18324785, 20132345].
MAPK1 is affected by equol [PMID 16118406, 16840783, 19427779, 21300668, 23857583]; erlotinib hydrochloride [PMID 18980991, 21195724, 28101945]; esculetin [PMID 16051289, 21600278, 24995577]; estriol [PMID 18324785, 28803809]; estrone [PMID 20950447, 21767602, 22230296]; ethanol [PMID 12065697, 17685400, 18295389, 18317950, 19735724, 22996800 and 9 more]; ethion [PMID 15064155]; ethoxyquin; ethyl methanesulfonate [PMID 23649840]; ethyl trans-caffeate [PMID 24892518]; ethylene glycol bis(2-aminoethyl)tetraacetic acid [PMID 19576918, 21245013, 21544200]; etofenprox; etoposide [PMID 16014620, 19720055, 26046675, 28377212, 30818834]; excitatory amino acid agonist [PMID 19201465, 26655082, 28987794]; excitatory amino acid antagonist [PMID 28987794]; famotidine [PMID 17656145]; felodipine [PMID 25257666]; fenarimol [PMID 15064155, 18324785, 26602169, 26812056]; fenhexamid [PMID 26812056]; fenitrothion [PMID 18324785, 21251949]; fenoterol [PMID 16980553]; fenpyroximate [PMID 30818834]; fentanyl [PMID 23965172]; fenthion [PMID 18324785]; fenvalerate [PMID 20410157, 28949029, 30307764].
MAPK1 is affected by ferric ammonium citrate [PMID 17191120, 25858758]; ferrosoferric oxide [PMID 30098274]; ferulic acid [PMID 15363954, 15486966]; fexofenadine [PMID 21109747]; finasteride [PMID 18324785, 20132345]; fingolimod hydrochloride [PMID 25939952]; fipronil [PMID 28728110]; fisetin [PMID 21964635, 25428606, 31044527, 31606474]; flame retardant [PMID 16005038, 18324785]; flavanones [PMID 21616090]; flavonol [PMID 17458902, 27600294]; flavonols [PMID 28235426]; flucythrinate; fludioxonil [PMID 26812056]; fludrocortisone; fluoranthene [PMID 18324785]; fluorescein 5-isothiocyanate [PMID 27129696]; fluorotelomer alcohol [PMID 17603182]; fluoxastrobin [PMID 30818834]; fluoxetine [PMID 18836303]; fluprostenol [PMID 33486071]; flurbiprofen [PMID 19501039]; flutamide [PMID 9846162, 11118046, 11956172, 11981028, 12730620, 16169144 and 19 more]; folic acid [PMID 16251475, 16728583, 25841994, 26056802, 26906511, 29070520 and 2 more]; food additive [PMID 18324785].
MAPK1 is affected by formaldehyde [PMID 16352387, 22138297, 23219522, 23649840, 30236600, 36534342]; formononetin [PMID 34077701]; formoterol fumarate [PMID 15603589, 16980553]; fullerene [PMID 22342292]; fulvestrant [PMID 14710592, 15026081, 15103026, 15171712, 15316697, 15319301 and 33 more]; furazolidone [PMID 27996348]; gadodiamide [PMID 19561517]; gadolinium trichloride [PMID 21605080]; galaxolide [PMID 29427707]; gallic acid [PMID 22387266, 27087131]; gamma-linolenic acid [PMID 18324785]; gamma-terpinene [PMID 31393563]; garcinol [PMID 16052481]; gefitinib [PMID 16322342, 17145836, 17805209, 17898861, 18927496, 19233551 and 15 more]; geldanamycin [PMID 15888667, 17293044, 19167484, 30166341]; gemcitabine [PMID 15476743, 22348037, 23033007]; genistein [PMID 10653605, 11403899, 12391264, 15090535, 16118406, 16149052 and 18 more]; geraniol [PMID 12388655, 26154255]; ginkgolide B [PMID 19464278]; glabridin [PMID 29663662]; glutathione [PMID 14566972, 21971136, 23370007, 24015256]; glycitein [PMID 17088408, 20188714]; glycochenodeoxycholic acid [PMID 21507240]; gossypol [PMID 35872041]; guanosine [PMID 18456249].
MAPK1 is affected by hemin [PMID 16959797]; heparin [PMID 16556679, 18057711]; heptachlor [PMID 9704902, 14678745, 15064155, 15888667, 26022396, 26139245]; herbicide [PMID 19539684]; herbimycin [PMID 10653605]; hesperetin [PMID 31153982]; hexachlorobenzene [PMID 21205633, 21787832, 23708402, 26219504, 26358519, 28923513]; hexachlorocyclohexane [PMID 12807735, 15064155, 15888667, 26022396, 26139245]; hexadecanoic acid [PMID 24080574, 24986865, 25614714, 34979142]; hexamethylene diisocyanate [PMID 27129696]; hexanone [PMID 14757120]; histamine [PMID 11181941, 16009787, 17656145, 21179406, 30310171]; homocysteine [PMID 16251475, 19850060, 25888188]; hyaluronic acid [PMID 12402308, 20159036]; hydrogen peroxide [PMID 10640773, 10910949, 10972672, 11306433, 11325585, 11551972 and 57 more]; hydrogen sulfide [PMID 26422756]; hydrolysable tannin [PMID 15976037]; hydroquinone [PMID 15129224, 23288922, 23290930, 23791922, 35561756]; hydroxyflutamide [PMID 10053169, 11861974, 11861975, 12730620, 15084347, 18324785 and 8 more]; hydroxytyrosol [PMID 12482581]; hyperforin [PMID 15622447, 32485087]; hypochlorous acid [PMID 18156441]; ibuprofen [PMID 34755645]; icariside II [PMID 25119583]; idarubicin [PMID 25257666].
MAPK1 is affected by iloprost [PMID 16373414]; imatinib methanesulfonate [PMID 15100154, 17030193, 26456889, 35182693]; imiquimod [PMID 20033192]; indirubin-3'-monoxime [PMID 21111724]; indole-3-methanol [PMID 16082211]; indometacin [PMID 12485869, 17341418, 24312908, 34755645]; indoprofen [PMID 34755645]; iohexol [PMID 34774977]; ionomycin [PMID 15477007, 18423386, 22317921, 23134680, 23775084]; iopromide [PMID 34774977]; iprodione [PMID 19564212]; irinotecan [PMID 16432164]; iron molecular entity [PMID 28483490]; isocarbophos [PMID 20688129]; isofenphos; isoniazide [PMID 31332904]; isoorientin [PMID 24374571]; isoprenaline [PMID 15292328, 16980553, 17623046, 17925438, 21177286, 26692091]; isoprene [PMID 30236600]; isoquercitrin [PMID 26109002]; isothiocyanate [PMID 23382840]; isovitexin 8-C-beta-glucoside [PMID 3287375, 16879721, 19242111, 22569528, 26084452, 26243020]; ivermectin [PMID 32959892]; juglone [PMID 29992683]; kaempferol [PMID 16014620, 16118406, 18346843, 18937077, 19367675, 25177032 and 1 more].
MAPK1 is affected by kahweol [PMID 27424123]; kenpaullone [PMID 21111724]; ketanserin [PMID 22048642]; ketoconazole [PMID 11118046, 18324785, 26867867]; kresoxim-methyl [PMID 30818834]; labetalol [PMID 17925438]; lacidipine [PMID 25257666]; lapatinib [PMID 16091755, 20701607, 22233293, 25221644, 32890875, 33396024]; lead diacetate [PMID 11233754, 11861786, 15302094, 19133285, 22728154, 23370007 and 7 more]; lead nitrate [PMID 20850495, 22502979, 23451106]; lead(0) [PMID 21377791, 24106166, 25596430]; leflunomide [PMID 28988120]; leptomycin B [PMID 28942004]; leptophos [PMID 15064155]; lercanidipine [PMID 25257666, 33771646]; linalool [PMID 29029310, 31393563]; linalyl acetate [PMID 31393563]; linuron [PMID 10910998, 11861974, 18324785, 18486176, 21251949, 26867867]; lipopolysaccharide [PMID 1970628, 10357911, 10653605, 11023991, 11123339, 11163183 and 126 more]; liquiritigenin [PMID 25106122]; lithocholic acid [PMID 19782465]; lonidamine [PMID 21889928]; loperamide [PMID 23965172]; losartan [PMID 16079071]; lovastatin [PMID 19360310, 19760159, 29341888].
MAPK1 is affected by loxoprofen [PMID 34506768]; luteolin [PMID 10718847, 15322261, 16860978, 17950587, 19344998, 19557821 and 4 more]; luteolin 7-O-beta-D-glucoside [PMID 31381935, 34165247]; luteolin 7-O-neohesperidoside [PMID 26084452, 26243020]; lycopene [PMID 17051425]; lysophosphatidic acid [PMID 11243883, 12657697, 17919812, 21179406]; malathion [PMID 23871939]; malvidin [PMID 15964118]; mancozeb [PMID 21375462, 23871939]; maneb [PMID 15824117, 30797899]; manganese(II) chloride [PMID 15010209, 15342272, 16787641, 19084589, 20152896, 23811825 and 2 more]; mangiferin [PMID 22465218]; manidipine [PMID 25257666]; masoprocol [PMID 17395008, 19503098]; matrix metalloproteinase inhibitor [PMID 24816914]; mebendazole [PMID 20848085]; mechlorethamine [PMID 31639410]; medroxyprogesterone acetate [PMID 11861974]; mefenacet; melamine [PMID 22915474, 30055240]; melatonin [PMID 29330934]; melittin [PMID 17579088, 17654254, 20082219, 22613720, 22926441, 23110475]; meloxicam [PMID 34755645]; melphalan [PMID 16025434]; menadione [PMID 11880281, 16310883, 16507596, 16996477].
MAPK1 is affected by meprednisone [PMID 18324785]; mepyramine [PMID 16009787]; mercury dichloride [PMID 10861847, 20951154, 21373768, 22910795, 23415682, 29981841]; metformin [PMID 16385087, 20590612, 23707609]; methadone [PMID 23965172]; methamphetamine [PMID 31270305]; methimazole [PMID 29990518]; methiocarb [PMID 15064155, 18324785]; methohexital [PMID 15263067]; methotrexate [PMID 21678067]; methoxyacetic acid [PMID 15103026, 18486176]; methoxychlor [PMID 11861975, 14975756, 18324785, 26139245, 26867867, 28377212]; methyl caffeate [PMID 25481497]; methyl methanesulfonate [PMID 23649840]; methylarsonic acid [PMID 23192986]; methylarsonous acid [PMID 17093206, 20045430, 22015448, 23487506]; methylglyoxal [PMID 25933243]; methyllycaconitine [PMID 18448488, 24012499, 28202387, 28842382]; methylmercury compound [PMID 15712295, 21300091, 21549813, 23838314, 28267559, 28837763]; methylparaben [PMID 26253279]; methylselenol [PMID 19625696]; methyltestosterone [PMID 26867867]; mevalonic acid [PMID 16470222]; mibolerone [PMID 8798622]; microcystin-LR [PMID 20934494, 21983652, 22960429, 23970801, 27393157, 33474710 and 1 more].
MAPK1 is affected by midostaurin [PMID 15542774, 21980431]; mifepristone [PMID 11956172, 15358673, 16175315, 18097517, 18324785, 21543282]; mitomycin C [PMID 21810436, 34624459]; mocetinostat [PMID 26378038]; mono(2-ethylhexyl) phthalate [PMID 28390675, 30810372, 34910997, 37941498]; monobenzyl phthalate [PMID 28571686]; morphine [PMID 15647486, 20519536, 21235400, 21483469, 21600884, 23965172 and 3 more]; morusin [PMID 33035517]; moxifloxacin [PMID 16352735]; mycophenolic acid [PMID 20302854, 35321622]; myo-inositol hexakisphosphate [PMID 15868430, 38000455]; myricitrin [PMID 23639522]; n-propyl gallate [PMID 16756374]; naloxone [PMID 21483469]; naringin [PMID 18296682, 18951945, 22766066, 25773745, 26721195]; nebivolol [PMID 19330906]; nefazodone [PMID 27613715]; neomycin [PMID 17537980]; nickel atom [PMID 17045426, 19403854, 20881000, 24768652, 25583101, 30724446]; nickel dichloride [PMID 25045119]; nickel sulfate [PMID 15588916, 18495191, 19101624, 19135467, 20600219, 29567110 and 1 more]; niclosamide [PMID 26116531, 28426875]; nifedipine [PMID 25045119]; nilutamide [PMID 18324785, 21543282]; nimesulide [PMID 16376453].
MAPK1 is affected by nimodipine [PMID 25257666]; nimustine [PMID 26418950]; nitrendipine [PMID 25257666]; nitrobenzenes [PMID 18324785]; nitrofen [PMID 18324785]; nitroprusside [PMID 15486966, 31066958]; nocodazole [PMID 15907805]; norathyriol; notoginsenoside R1 [PMID 16458614, 16632126]; ochratoxin A [PMID 11711124, 17651772, 22230261, 23172667, 25002221, 27193732 and 4 more]; okadaic acid [PMID 7723735, 19716839, 23775084]; oleanolic acid [PMID 20100471, 26612655, 35690101]; oligopeptide [PMID 24875536]; omacetaxine mepesuccinate [PMID 31726078]; omipalisib [PMID 22733540]; orlistat [PMID 32045588]; osimertinib [PMID 29928919, 30623574, 30993382, 34861243, 36807944]; osthole [PMID 29319219]; ouabain [PMID 28795476]; oxaliplatin [PMID 18790786]; oxidopamine [PMID 22016808, 23518299, 24997245, 31176653, 33486071]; oxybenzone [PMID 12730620]; ozone [PMID 19536146, 21543283, 29925859, 32992648]; paclitaxel [PMID 11123339, 12510025, 15907805, 16051289, 16211241, 16413505 and 6 more]; pamidronate [PMID 16298452].
MAPK1 is affected by pamoic acid [PMID 20826425]; panobinostat [PMID 18445700]; paracetamol [PMID 17526808, 27720869, 27866976, 28209544, 28286204, 29136249 and 3 more]; paraquat [PMID 15824117, 16687388, 16797015, 17662968, 19786089, 22879928 and 8 more]; parathion [PMID 17980950]; parathion-methyl [PMID 18324785]; parecoxib [PMID 35917206]; patulin [PMID 17090621, 21964610, 34896196]; pazopanib [PMID 27560553]; pelargonidin [PMID 30753810]; pencycuron; pendimethalin [PMID 15064155]; pentachlorophenol [PMID 30590774, 35550411]; pentobarbital [PMID 15263067]; peptidoglycan [PMID 19041413, 19376148, 21647617]; perfluorobutyric acid [PMID 29601859]; perfluorodecanoic acid [PMID 19135466]; perfluorohexanesulfonic acid [PMID 34843762]; perfluorohexanoic acid [PMID 29601859]; perfluorooctane-1-sulfonic acid [PMID 23761298, 26234195, 29601859, 32700164]; perfluorooctanoic acid [PMID 19440492, 26234195, 29601859, 29753068, 37044272]; perifosine [PMID 15781658]; permethrin [PMID 16621434, 17980950, 20410157, 28803809, 28866332, 30205134 and 2 more]; pesticide [PMID 18324785, 26022396]; pexidartinib [PMID 36368339].
MAPK1 is affected by phenanthrene [PMID 26022396]; phenanthrolines [PMID 21205633]; phenethyl caffeate [PMID 32125059]; phenethyl isothiocyanate [PMID 26456889]; phenobarbital [PMID 19751709]; phenols [PMID 16580641]; phentolamine [PMID 15306222]; phenylarsine oxide [PMID 12927602]; phenylephrine [PMID 10888249, 11705990, 11739382, 15007106, 15306222, 15452191 and 7 more]; phenytoin [PMID 15948689]; phorbol 12,13-dibutanoate [PMID 16251475]; phorbol 13-acetate 12-myristate [PMID 8616849, 8816498, 9545260, 9728050, 10037446, 10874129 and 93 more]; phosalone; phosphate [PMID 16763222]; phosphatidylinositol [PMID 19013290]; phosphoramidon [PMID 15177934]; phylloquinone [PMID 20301194]; phytosphingosine [PMID 17237268]; picoxystrobin [PMID 30818834]; picropodophyllotoxin [PMID 16166596]; pindolol [PMID 17925438]; pinocembrin [PMID 18295389, 33393179]; pioglitazone [PMID 26643070]; piperine [PMID 21354279, 22542552]; plasticiser [PMID 18324785].
MAPK1 is affected by platycodin D [PMID 20412017, 25592318, 26078792]; plumbagin [PMID 20028456, 20576514]; polybromobiphenyl [PMID 19672399]; polycyclic arene [PMID 12970580, 23900936]; polymyxin B2 [PMID 15671028]; polyphenol [PMID 31995279]; polyphosphates [PMID 27458080, 27481191]; polysaccharide [PMID 15894585, 20694826, 25019244]; ponatinib [PMID 19878872, 21561767, 22409268, 22875613, 25053825, 25304212]; potassium bromate [PMID 20067818]; potassium chromate [PMID 9728050, 10910949]; potassium dichromate [PMID 11678615]; practolol [PMID 17925438]; procaine [PMID 32061592]; prochloraz [PMID 12377983, 18324785, 20132345, 20821581, 21251949, 26602169 and 1 more]; procyanidin B2 [PMID 21945981]; procymidone [PMID 10053169, 10188193, 12563111, 18324785, 20132345, 20821581 and 1 more]; prodigiosin [PMID 31077745]; progesterone [PMID 9073609, 14694440, 15084347, 15358673, 16175315, 17055699 and 7 more]; promegestone [PMID 16020483, 21258428]; propamocarb [PMID 26812056]; propan-2-ol [PMID 22020770]; propanil; propazine [PMID 27431321]; propiconazole [PMID 18324785, 20132345, 23871939, 26602169, 28728110].
MAPK1 is affected by propofol [PMID 36207479]; propranolol [PMID 17925438, 18448488, 19903766, 20106947]; propylparaben [PMID 26253279]; prostaglandin E2 [PMID 16888076, 17805209, 18030065, 19201774, 25234201]; prostaglandin I2 [PMID 19201774]; protein kinase inhibitor [PMID 26358519]; prothiofos [PMID 15064155]; pterostilbene [PMID 19447859, 23313376, 24154491, 26138072]; puerarin [PMID 18937077, 21884717]; pyocyanine [PMID 24015256, 24316274]; pyrene [PMID 18324785, 26022396]; pyridaben [PMID 30818834]; pyridazines [PMID 16987592]; pyrrolidine dithiocarbamate [PMID 15477007, 15557793]; pyrroloquinoline quinone [PMID 24755484]; quercetin [PMID 10718847, 11414687, 11543732, 12391264, 12589822, 12653748 and 52 more]; quinacrine [PMID 28867437]; quinalphos [PMID 15064155]; quinazolines [PMID 21075094]; quinoline [PMID 18393446]; quinpirole [PMID 27717053]; quizartinib [PMID 25053825, 34665271]; radioopaque medium [PMID 25603236]; raloxifene hydrochloride [PMID 15712295, 16798746, 17174166, 17654759, 17962382, 20945400 and 2 more]; reactive oxygen species [PMID 11916964, 15888667, 18829485, 19647729, 19804834, 21135414 and 3 more].
MAPK1 is affected by regorafenib [PMID 30801954]; reparixin [PMID 33396024]; retinoid [PMID 15383624]; rimonabant [PMID 8526880, 12834810, 16822929, 18950629, 32510591]; romidepsin [PMID 15014036, 34665271]; ropinirole [PMID 18242171]; rotenone [PMID 17395008, 17596522, 19723537, 19777565, 23645222, 24755484 and 1 more]; rottlerin [PMID 15177934, 16959960, 17030193, 17080406, 18357586, 18628248 and 1 more]; ruthenium red [PMID 23219522, 23994502, 27818125]; rutin [PMID 19557821, 21756928]; sanguinarine [PMID 19135517]; saponin [PMID 16113053]; secobarbital [PMID 15263067]; selenic acid [PMID 21215776, 22366233]; selenocystine [PMID 23838314]; selenomethionine [PMID 16239064, 21215776]; selumetinib [PMID 22415236, 27222248, 31790661]; sepantronium [PMID 31837377]; serotonin [PMID 11426759, 30592962]; sertraline [PMID 24194395]; sevoflurane [PMID 19881297, 36207479]; silicon dioxide [PMID 19602432, 19778233, 23874821, 26163174, 26865670, 27616297 and 1 more]; silver molecular entity [PMID 21925250, 30711708]; silver(1+) nitrate [PMID 27624343, 35963315]; simazine [PMID 27431321].
MAPK1 is affected by simvastatin [PMID 17169357, 17428261, 18047562, 18625914, 19360310, 19383813 and 6 more]; sirolimus [PMID 15767555, 16255777, 18374093, 18776922, 19151764, 20936651 and 3 more]; sirtinol [PMID 21745208]; sodium arsenite [PMID 9442025, 9535875, 9671412, 9710602, 9728050, 10564177 and 65 more]; sodium chromate [PMID 14971655]; sodium dodecyl sulfate [PMID 31734321]; sodium fluoride [PMID 19376214, 19900517, 23578390, 25540590, 26862884, 30130557]; sophoraflavanone B [PMID 17716812]; sorafenib [PMID 16109713, 16255777, 16959960, 17178882, 17205056, 17229632 and 21 more]; sorbinil [PMID 28137510]; sotorasib [PMID 31666701]; sotrastaurin [PMID 26200092]; sphingosine 1-phosphate [PMID 1330321, 7898932, 7992057, 8223433, 8226933, 8248196 and 71 more]; spiro compound [PMID 25320076]; spironolactone [PMID 10053169, 18324785]; stanozolol [PMID 28377212]; staurosporine [PMID 15177934, 15542774, 16251475, 17003101, 19699794]; stilbenoid [PMID 22358095, 25063218]; streptozocin [PMID 25541468]; sulfonyldimethane [PMID 32562081]; sulforaphane [PMID 15896333, 22005276, 25933243, 32387680]; sulindac [PMID 12566304, 18281123, 18636201]; sulindac sulfide [PMID 15548677, 16079301, 17599376, 18261746]; sulindac sulfone [PMID 15548677]; sunitinib [PMID 27560553].
MAPK1 is affected by superoxide [PMID 19268487]; suramin [PMID 14674888, 15930183, 18612546]; surfactin peptide [PMID 19954742]; syringic acid [PMID 33548266]; tamibarotene [PMID 15020266]; tamoxifen [PMID 8650195, 14975756, 15316697, 17011908, 19549922, 19672399 and 6 more]; tanespimycin [PMID 17157164, 20090934, 21502504, 22810956, 24784839, 26504004]; taurocholic acid [PMID 26518876]; tazarotene [PMID 15383624]; tea tree oil [PMID 31393563]; tebuconazole [PMID 18324785, 20132345, 26602169]; telmisartan [PMID 22124178]; temozolomide [PMID 36176197]; tephrosin [PMID 20056314]; terbinafine [PMID 20816994]; terbutaline [PMID 11675405, 12826277, 16980553]; terbutylazine [PMID 23871939, 27431321]; teriflunomide [PMID 9973483]; tert-butyl hydroperoxide [PMID 17003459, 20100471]; testosterone [PMID 9073609, 9710597, 15084347, 15956332, 16410299, 17272394 and 11 more]; testosterone enanthate [PMID 23294483]; tetrachlorohydroquinone [PMID 18324785]; tetracycline [PMID 25745068]; tetradifon [PMID 26139245]; tetralin [PMID 15737489].
MAPK1 is affected by tetramethrin [PMID 16621434]; tetramethylpyrazine [PMID 26404762]; tetraphene [PMID 28377212]; tetrathiomolybdate(2-) [PMID 18480265, 19323979]; tetrodotoxin [PMID 15086530, 30205134]; thalidomide [PMID 15858615]; thapsigargin [PMID 15339911, 16251475, 20850495, 21147958]; thiamylal [PMID 15263067]; thimerosal [PMID 18495191]; thiosemicarbazone [PMID 20931265]; thiostrepton [PMID 22761781]; thymoquinone [PMID 27060453, 34173702, 36176197]; tibolone [PMID 14764805, 16720731]; tipifarnib [PMID 19383813, 22315502]; titanium dioxide [PMID 19486931, 19695278, 20005940, 22342292, 23380242, 28646487 and 4 more]; tocopherol [PMID 12032296]; tofacitinib [PMID 21548952, 22348037]; tolclofos-methyl [PMID 15064155]; toluene 2,4-diisocyanate [PMID 16908450]; tomatidine [PMID 23566884]; topotecan [PMID 30818834]; toremifene [PMID 15316697]; toxaphene [PMID 18324785, 26022396]; trametinib [PMID 22733540, 29768711, 29950559, 33035574, 36346691]; trans-piceid [PMID 21756928, 28980048].
MAPK1 is affected by triadimefon [PMID 18324785, 21251949]; tributyl phosphate [PMID 24051214, 26778350]; tributylstannane [PMID 11042092, 18989867, 22223438, 23523586, 23743147, 26873547 and 3 more]; tributyrin [PMID 16252257]; trichostatin A [PMID 15103026, 15179185, 15781658, 23073524]; triclocarban [PMID 18795164, 20821581]; triclosan [PMID 18324785, 28728110, 29427707]; trifloxystrobin [PMID 30818834]; triflumizole; trifluoperazine [PMID 21544200]; trifluridine [PMID 30818834]; triphenyl phosphate [PMID 24051214, 26778350, 28728110]; triptonide [PMID 28666825]; triterpene [PMID 27887929]; troglitazone [PMID 11687581, 11854617, 12475986, 15064713, 16079301, 16149072 and 6 more]; trovafloxacin [PMID 32035082, 33609687]; tubocurarine [PMID 22119045]; tunicamycin [PMID 36509116]; tyrphostin AG 1478 [PMID 9710602, 11309286, 11329622, 12761878, 14674888, 14737115 and 38 more]; ursodeoxycholic acid [PMID 14747693, 24312631]; usnic acid [PMID 25078063]; valproic acid [PMID 15103026, 19006566, 21115105, 23073524, 23378038, 23892311 and 3 more]; valsartan [PMID 12846741]; vanadyl sulfate [PMID 9728050, 10564177, 11943669]; varenicline [PMID 28842382].
MAPK1 is affected by vecuronium bromide [PMID 29486207]; vemurafenib [PMID 26640592, 26668268, 26751190, 26828592, 27087167, 27222248 and 1 more]; venetoclax [PMID 35561756]; vincaleukoblastine [PMID 28086195]; vinclozolin [PMID 9846162, 10053169, 11861974, 11861975, 12563111, 12730620 and 11 more]; vorinostat [PMID 12893773, 15781658, 20543569, 30818834]; warfarin [PMID 36162953]; withaferin A [PMID 24019090, 24632454, 25236891, 36716864]; wogonin [PMID 21295103]; wortmannin [PMID 15177934, 15355987, 15608143, 16499871, 19139269, 19477951 and 9 more]; xanthohumol [PMID 26297991, 27317025, 35229981]; xestospongin C [PMID 23395717]; zearalenone [PMID 18324785, 25455890, 27481073]; zebularine [PMID 23320119]; zinc oxide [PMID 24374571]; zinc sulfate [PMID 9728050, 10564177, 11943669, 15355987, 16606632, 19946718]; ziram [PMID 21859362]; zoledronic acid [PMID 12799645, 16322342, 16996129, 17059425, 19530242].
MAPK1 is in a complex with APEX1; G3BP1; GSK3B; IQGAP1; MAPK3 [PMID 17392272, 20501673, 24706358]; SP1; TSC2.